EC 3.4.24.B37: mutalysin II (BRENDA)

Protein:
- P22796; Lachesis muta muta [Agero 2007, Sanchez 1991a, Souza 2001, Sanchez 1991b, Sanchez 1991c]

Natural substrates and products:
- human fibrin + H2O -> ?; Lachesis muta muta [Souza 2001]
- human fibrinogen alpha-chain + H2O -> ?; Lachesis muta muta [Souza 2001]

Substrates and products:
- 2-aminobenzoyl-Pro-Leu-Gly-Leu-Leu-Gly-Arg-N-(2,4-dinitrophenyl)ethylenediamine + H2O -> 2-aminobenzoyl-Pro-Leu-Gly-Leu + Leu-Gly-Arg-N-(2,4-dinitrophenyl)ethylenediamine; Lachesis muta muta [Sanchez 1991c]
- Bovine insulin B-chain + H2O -> ? (the enzyme cleaves the Ala14-/-Leu15 bond of insulin B-chain very rapidly and the Phe24-/-Phe25, His10-/-Leu11 and His5-/-Leu6 bonds more slowly); Lachesis muta muta [Sanchez 1991c]
- casein + H2O -> ?; Lachesis muta muta [Sanchez 1991a]
- Dimethylcasein + H2O -> ?; Lachesis muta muta [Sanchez 1991a, Souza 2001]
- Fibrin + H2O -> ?; Lachesis muta muta [Sanchez 1991a]
- fibrinogen alpha-chain + H2O -> ? (the enzyme hydrolyzes selectively the alpha-chain of fibrinogen, leaving the beta- and gamma-chains unaffected); Lachesis muta muta [Sanchez 1991a]
- murine fibrin + H2O -> ?; Lachesis muta muta [Agero 2007]

Metals and ions:
- Ca2+ (contains one gatom zinc and two gatom calcium per mol protein. The enzyme is activated by Ca2+); Lachesis muta muta [Sanchez 1991a]
- Cu2+ (Zn2+ and Cu2+-containing metalloproteinase); Lachesis muta muta [Sanchez 1991b]
- Zn2+ (Zn2+ and Cu2+-containing metalloproteinase); Lachesis muta muta [Sanchez 1991b]
- Zn2+ (contains one gatom zinc and two gatom calcium per mol protein); Lachesis muta muta [Sanchez 1991a]

Inhibitors (-):
- 1,10-phenanthroline (hemorrhagic as well as the proteinase activity is inhibited); Lachesis muta muta [Sanchez 1991a]
- EDTA; Lachesis muta muta [Sanchez 1991c]
- EDTA (hemorrhagic as well as the proteinase activity is inhibited); Lachesis muta muta [Sanchez 1991a]
- EGTA (hemorrhagic as well as the proteinase activity is inhibited); Lachesis muta muta [Sanchez 1991a]
- human alpha-2-macroglobulin (activity with dimethylcasein as substrate is completely inhibited, inhibition of of fibrin(ogen) digestion); Lachesis muta muta [Souza 2001]
- rabbit antibody to mutalysin II (activity with dimethylcasein as substrate is completely inhibited, inhibition of of fibrin(ogen) digestion); Lachesis muta muta [Souza 2001]
- Zn2+; Lachesis muta muta [Sanchez 1991a]

Source tissue:
- venom; Lachesis muta muta [Agero 2007, Sanchez 1991a, Souza 2001, Sanchez 1991b, Sanchez 1991c]

Subunits:
- x * 22596, calculated from sequence; Lachesis muta muta [Sanchez 1991b]
- x * 23000, SDS-PAGE; Lachesis muta muta [Souza 2001]

Molecular weight:
- 22300 Da; Lachesis muta muta [Sanchez 1991a]
- 22596 Da (x * 22596, calculated from sequence); Lachesis muta muta [Sanchez 1991b]
- 23000 Da (x * 23000, SDS-PAGE); Lachesis muta muta [Souza 2001]

Temperature optimum:
- 37 °C (assay at); Lachesis muta muta [Sanchez 1991c]

pI:
- 6.6; Lachesis muta muta [Sanchez 1991a]

Application:
- medicine (mutalysin II has the potential to be an effective thrombolytic agent); Lachesis muta muta [Agero 2007]

Names used:
- haemorrhagic factor 2; Lachesis muta muta [Sanchez 1991b]
- hemorrhagic factor II; Lachesis muta muta [Sanchez 1991a]
- LHF-II; Lachesis muta muta [Sanchez 1991a, Sanchez 1991b, Sanchez 1991c]
- LHFII; Lachesis muta muta [Sanchez 1991b]
- snake venom metalloproteinase hemorrhagic factor 2; Lachesis muta muta [Sanchez 1991b]

References:
[Agero 2007] Agero, U.; Arantes, R.M.; Lacerda-Queiroz, N.; Mesquita, O.N.; Magalhaes, A.; Sanchez, E.F.; Carvalho-Tavares, J. Effect of mutalysin II on vascular recanalization after thrombosis induction in the ear of the hairless mice model (2007), Toxicon, 50, 698-706.
[Sanchez 1991a] Sanchez, E.F.; Magalhes, A.; Mandelbaum, F.R.; Diniz, C.R. Purification and characterization of the hemorrhagic factor II from the venom of the Bushmaster snake (Lachesis muta muta) (1991), Biochim. Biophys. Acta, 1074, 347-356.
[Souza 2001] Souza, C.T.; Moura, M.B.; Magalhaes, A.; Heneine, L.G.; Olortegui, C.C.; Diniz, C.R.; Sanchez, E.F. Inhibition of mutalysin II, a metalloproteinase from bushmaster snake venom by human alpha2-macroglobulin and rabbit immunoglobulin (2001), Comp. Biochem. Physiol. B Biochem. Mol. Biol., 130, 155-168.
[Sanchez 1991b] Sanchez, E.F.; Diniz, C.R.; Richardson, M. The complete amino acid sequence of the haemorrhagic factor LHFII, a metalloproteinase isolated from the venom of the bushmaster snake (Lachesis muta muta) (1991), FEBS Lett., 282, 178-182.
[Sanchez 1991c] Sanchez, E.F.; Cordeiro, M.N.; De Oliveira, E.B.; Juliano, L.; Prado, E.S.; Diniz, C.R. Proteolytic specificity of two hemorrhagic factors, LHF-I and LHF-II, isolated from the venom of the bushmaster snake (Lachesis muta muta) (1991), Toxicon, 33, 1061-1069.